Possible Homo sapiens genes, matched automatically to the figure's text: AR, KLF4, EGFR, GATA3, FGF9, BCL6, NOTCH2, JAG1, TBX3

Caption: Schematic of described mechanisms involved in steroid hormone regulation of cancer stem cell populations. Estrogens bind estrogen receptor alpha (ER) to increase transcription of target genes FGF9, let-7, and miR-29abc. FGF9 is involved in paracrine, and possibly autocrine, signaling to increase transcription of the transcription factor Tbx3. Estrogens can also bind GPR30 to initiate EGFR and Hippo signaling pathways. Progesterone or progestins bind progesterone receptor (PR) to increase expression of transcription factors (Stat5, Bcl6, Klf5, and Klf4), Notch pathway members (Notch2, Jagged1), and members of the Wnt family (Wnt-1). Wnts and other extrinsic factors may be secreted to influence dedifferentiation of the secreting or neighboring cells. Both progesterone and progestins bind PR to downregulate GATA3, miR-141, or miR-29abc, and increase CSC populations; GATA3 upregulates expression of miR-29b. Androgens or progestins bind androgen receptor (AR) to suppress let-7 microRNA transcription. ER downregulates miR-221/222, which represses translation of ER, miR-29abc blocks translation of Klf4, and miR-141 blocks translation of both Stat5 and PR. Prolactin binds prolactin receptor (PRLR) to block expression of the transcription factor BCL6, which suppresses progestin-dependent induction of CK5
Paper: Steroid Hormones, Steroid Receptors, and Breast Cancer Stem Cells. Jessica Finlay-Schultz, et al. J Mammary Gland Biol Neoplasia. ;20(0):39-50. PMC4666507, Fig. 1
Pathway figure: Described mechanisms involved in steroid hormone regulation of cancer stem cell populations
